Ortholog: nitric-oxide synthase, brain
KEGG ortholog K13240
Symbol: NOS1
EC: 1.14.13.39

## Reactions catalysed
NADPH + 2 N(omega)-Hydroxyarginine + 2 Oxygen + H+ <=> NADP+ + 2 Nitric oxide + 2 L-Citrulline + 2 H2O (R00111)
2 L-Arginine + 4 Oxygen + 3 NADPH + 3 H+ <=> 2 Nitric oxide + 2 L-Citrulline + 3 NADP+ + 4 H2O (R00557)
L-Arginine + Oxygen + NADPH + H+ <=> N(omega)-Hydroxyarginine + NADP+ + H2O (R00558)

## Pathways
Arginine biosynthesis (map00220)
Arginine and proline metabolism (map00330)
Metabolic pathways (map01100)
Biosynthesis of secondary metabolites (map01110)
Calcium signaling pathway (map04020)
Hormone signaling (map04081)
Phagosome (map04145)
Apelin signaling pathway (map04371)
Circadian entrainment (map04713)
Long-term depression (map04730)
Relaxin signaling pathway (map04926)
Salivary secretion (map04970)
Alzheimer disease (map05010)
Amyotrophic lateral sclerosis (map05014)
Pathways of neurodegeneration - multiple diseases (map05022)
Hypertrophic cardiomyopathy (map05410)
Arrhythmogenic right ventricular cardiomyopathy (map05412)
Dilated cardiomyopathy (map05414)
Viral myocarditis (map05416)

## Functional classification
Enzymes > 1. Oxidoreductases > 1.14  Acting on paired donors, with incorporation or reduction of molecular oxygen > 1.14.13  With NADH or NADPH as one donor, and incorporation of one atom of oxygen into the other donor > 1.14.13.39  nitric-oxide synthase (NADPH)

## Genes in model organisms
Homo sapiens (human): NOS1
Mus musculus (house mouse): Nos1
Drosophila melanogaster (fruit fly): Nos
Rattus norvegicus (rat): Nos1
Danio rerio (zebrafish): nos1

## Cross-references
GO: 0004517

## References
Hall AV et al. Structural organization of the human neuronal nitric oxide synthase gene (NOS1). J Biol Chem 269:33082-90 (1994) PMID:7528745
